EC 1.4.3.21: primary-amine oxidase (BRENDA) (part 4 of 5)

Jeon, H.B.; Jang, Y. Reversible inactivation of bovine plasma amine oxidase by cysteamine and related analogs (2010), Biochem. Biophys. Res. Commun., 403, 442-446.
Organisms: Bos taurus
Substrates and products: benzylamine + H2O + O2 -> benzaldehyde + NH3 + H2O2
Cofactors: 2,4,5-trihydroxyphenylalanine quinone
Inhibitors (-): 2-(methylamino)ethanethiol (reversible inhibition); 2-(methylthio)ethylamine (weak irreversible inhibitor); 3-aminopropanethiol (reversible inhibition); cysteamine (reversible inhibition); not inhibited by 2-aminoethanol and 2-(N,N-dimethylamino)ethanethiol
IC50: 0.0125 mM for cysteamine (in 100 mM potassium phosphate buffer, pH 7.2, at 30°C); 0.3 mM for 3-aminopropanethiol (in 100 mM potassium phosphate buffer, pH 7.2, at 30°C); 1.3 mM for 2-(methylthio)ethylamine (in 100 mM potassium phosphate buffer, pH 7.2, at 30°C); 5 mM for 2-(methylamino)ethanethiol (in 100 mM potassium phosphate buffer, pH 7.2, at 30°C)
Source tissue: plasma
Names used: EC 1.4.3.6 (formerly); PAO; quinone-dependent amine oxidase

Smith, M.A.; Pirrat, P.; Pearson, A.R.; Kurtis, C.R.; Trinh, C.H.; Gaule, T.G.; Knowles, P.F.; Phillips, S.E.; McPherson, M.J. Exploring the roles of the metal ions in Escherichia coli copper amine oxidase (2010), Biochemistry, 49, 1268-1280.
Organisms: Escherichia coli
Protein: tynA (P46883)
Natural substrates and products: RCH2NH2 + H2O + O2 -> RCHO + NH3 + H2O2
Substrates and products: 2-phenylethylamine + H2O + O2 -> 2-phenylethanal + NH3 + H2O2
Cofactors: 2,4,5-trihydroxyphenylalanine quinone
Metals and ions: Ca2+ (calcium is the normal ligand of these peripheral sites. Enzyme activity is stimulated by 3 mM. Removal of the not solvent exposed calcium ion with EDTA results in a 60-90% reduction in enzyme activity); Cu2+ (the wild type enzyme contains 1 mol copper per mol of subunit, copper is the most efficient catalytic metal); Mg2+ (enzyme activity is stimulated by 3 mM); Mn2+ (enzyme activity is stimulated by 3 mM); not activated by Zn2+; Sr2+ (enzyme activity is stimulated by 3 mM)
Inhibitors (-): EDTA (treatment with EDTA reduces the activity of wild type enzyme)
KM: 0.0012 mM for 2-Phenylethylamine (wild type enzyme, in 100 mM sodium phosphate buffer (pH 7.0), at 25°C)
kcat: 12.4 s-1 for 2-Phenylethylamine (wild type enzyme, in 100 mM sodium phosphate buffer (pH 7.0), at 25°C)
kcat/KM: 10330 mM-1 s-1 for 2-Phenylethylamine (wild type enzyme, in 100 mM sodium phosphate buffer (pH 7.0), at 25°C)
Subunits: homodimer (x-ray crystallography)
Cloning: expressed in Escherichia coli JM109 cells
Purification: Q-Sepharose column chromatography, and gel filtration
Names used: Copper amine oxidase

Chang, C.M.; Klema, V.J.; Johnson, B.J.; Mure, M.; Klinman, J.P.; Wilmot, C.M. Kinetic and structural analysis of substrate specificity in two copper amine oxidases from Hansenula polymorpha (2010), Biochemistry, 49, 2540-2550.
Organisms: Ogataea angusta
Protein: AMO (P12807)
Substrates and products: benzylamine + H2O + O2 -> benzaldehyde + NH3 + H2O2; methylamine + H2O + O2 -> formaldehyde + NH3 + H2O2; isoform HPAO-2 shows a clear preference for bulkier aromatic amines and isoform HPAO-1 shows a preference for short aliphatic amines
Cofactors: 2,4,5-trihydroxyphenylalanine quinone
kcat: 0.066 s-1 for benzylamine (isoform HPAO-1, at 25°C, in 100 mM potassium phosphate, pH 7.2); 2.18 s-1 for methylamine (isoform HPAO-2, at 25°C, in 100 mM potassium phosphate, pH 7.2); 6.2 s-1 for methylamine (isoform HPAO-1, at 25°C, in 100 mM potassium phosphate, pH 7.2); 8.1 s-1 for benzylamine (isoform HPAO-2, at 25°C, in 100 mM potassium phosphate, pH 7.2)
kcat/KM: 0.09 mM-1 s-1 for benzylamine (isoform HPAO-1, at 25°C, in 100 mM potassium phosphate, pH 7.2); 1.2 mM-1 s-1 for methylamine (isoform HPAO-2, at 25°C, in 100 mM potassium phosphate, pH 7.2); 30 mM-1 s-1 for methylamine (isoform HPAO-1, at 25°C, in 100 mM potassium phosphate, pH 7.2); 81 mM-1 s-1 for O2 (isoform HPAO-1, using benzylamine as cosubstrate, at 25°C, in 100 mM potassium phosphate, pH 7.2); 160 mM-1 s-1 for O2 (isoform HPAO-2, using methylamine as cosubstrate, at 25°C, in 100 mM potassium phosphate, pH 7.2); 400 mM-1 s-1 for O2 (isoform HPAO-1, using methylamine as cosubstrate, at 25°C, in 100 mM potassium phosphate, pH 7.2); 470 mM-1 s-1 for O2 (isoform HPAO-2, using benzylamine as cosubstrate, at 25°C, in 100 mM potassium phosphate, pH 7.2); 900 mM-1 s-1 for benzylamine (isoform HPAO-2, at 25°C, in 100 mM potassium phosphate, pH 7.2)
Subunits: x * 72000, SDS-PAGE
Molecular weight: 72000 Da (x * 72000, SDS-PAGE)
Crystal structure: isoform HPAO-2, sitting drop vapor diffusion method, using 0.5-0.75 M potassium sodium tartrate tetrahydrate in 0.10 M phosphate, pH 6.0-7.5, at 20°C
Cloning: expressed in Saccharomyces cerevisiae INVSC-1 cells
Purification: Q sepharose column chromatography
Names used: CAO; Copper amine oxidase; hPAO-1 (isoform); HPAO-2 (isoform)

Elovaara, H.; Kidron, H.; Parkash, V.; Nymalm, Y.; Bligt, E.; Ollikka, P.; Smith, D.; Pihlavisto, M.; Salmi, M.; Jalkanen, S.; Salminen, T. Identification of two imidazole binding sites and key residues for substrate specificity in human primary amine oxidase AOC3 (2011), Biochemistry, 50, 5507-5520.
Organisms: Homo sapiens
Protein: AOC3 (Q16853)
Substrates and products: 2-phenylethylamine + H2O + O2 -> 2-phenylethanal + NH3 + H2O2; 4-tyramine + H2O + O2 -> (4-hydroxyphenyl)acetaldehyde + NH3 + H2O2; benzylamine + H2O + O2 -> benzaldehyde + NH3 + H2O2; methylamine + H2O + O2 -> formaldehyde + NH3 + H2O2
Cofactors: 2,4,5-trihydroxyphenylalanine quinone
Inhibitors (-): imidazole
KM: 0.013 mM for benzylamine (mutant enzyme L469G, in Krebs Ringer phosphate glucose buffer, pH 7.4, at 37°C); 0.018 mM for benzylamine (mutant enzyme M211V/Y394N/L469G, in Krebs Ringer phosphate glucose buffer, pH 7.4, at 37°C); 0.025 mM for benzylamine (mutant enzyme M211V, in Krebs Ringer phosphate glucose buffer, pH 7.4, at 37°C); 0.084 mM for benzylamine (mutant enzyme T212A, in Krebs Ringer phosphate glucose buffer, pH 7.4, at 37°C); 0.184 mM for benzylamine (wild type enzyme, in Krebs Ringer phosphate glucose buffer, pH 7.4, at 37°C); 0.215 mM for benzylamine (mutant enzyme Y394N, in Krebs Ringer phosphate glucose buffer, pH 7.4, at 37°C); 0.236 mM for methylamine (mutant enzyme L469G, in Krebs Ringer phosphate glucose buffer, pH 7.4, at 37°C); 0.28 mM for methylamine (mutant enzyme M211V, in Krebs Ringer phosphate glucose buffer, pH 7.4, at 37°C); 0.331 mM for methylamine (wild type enzyme, in Krebs Ringer phosphate glucose buffer, pH 7.4, at 37°C); 0.502 mM for methylamine (mutant enzyme T212A, in Krebs Ringer phosphate glucose buffer, pH 7.4, at 37°C); 1.26 mM for methylamine (mutant enzyme Y394N, in Krebs Ringer phosphate glucose buffer, pH 7.4, at 37°C); 2.043 mM for methylamine (mutant enzyme M211V/Y394N/L469G, in Krebs Ringer phosphate glucose buffer, pH 7.4, at 37°C)
Function: physiological function (the enzymatic activity plays a crucial role in leukocyte trafficking)
Source tissue: blood plasma
Variants: L469G (the mutant shows increased affinity for benzylamine and methylamine compared to the wild type enzyme); M211V (the mutant shows increased affinity for benzylamine and methylamine compared to the wild type enzyme); M211V/Y394N/L469G (the mutant of AOC3 changes substrate preferences toward those of copper-containing monoamine oxidase AOC2 with high activity towards 2-phenylethylamine); T212A (the mutant shows increased affinity for benzylamine and reduced affinity for methylamine compared to the wild type enzyme); Y394N (the mutant shows reduced affinity for benzylamine and methylamine compared to the wild type enzyme)
Crystal structure: hanging drop vapor diffusion method, using 0.7 M potassium/sodium tartrate, 100 mM imidazole (pH 7.4), and 200 mM NaCl, at room temperature
Cloning: expressed in Escherichia coli DH5alpha cells
Names used: AOC3; copper-containing monoamine oxidase; primary amine oxidase; VAP-1; vascular adhesion protein-1

McGrath, A.P.; Mithieux, S.M.; Collyer, C.A.; Bakhuis, J.G.; van den Berg, M.; Sein, A.; Heinz, A.; Schmelzer, C.; Weiss, A.S.; Guss, J.M. Structure and activity of Aspergillus nidulans copper amine oxidase (2011), Biochemistry, 50, 5718-5730.
Organisms: Aspergillus nidulans
Natural substrates and products: alpha-casein + H2O + O2 -> ? (the enzyme oxidizes the lysine residues in alpha-casein protein); RCH2NH2 + H2O + O2 -> RCHO + NH3 + H2O2; tropoelastin + H2O + O2 -> ? (the enzyme oxidizes the lysine residues in tropoelastin protein)
Cofactors: 2,4,5-trihydroxyphenylalanine quinone
Metals and ions: Cu2+ (contains copper)
Subunits: x * 30000, SDS-PAGE
Molecular weight: 30000 Da (x * 30000, SDS-PAGE)
Crystal structure: hanging drop vapor diffusion method, using 0.2M (NH4)2SO4 and 0.1 M sodium acetate (pH 4.4) with 25% (w/v) PEG 2000 MME
Purification: Q sepharose column chromatography
Names used: Copper amine oxidase; EC 1.4.3.6 (formerly); quinone- and copper-containing amine oxidase

Klema, V.J.; Solheid, C.J.; Klinman, J.P.; Wilmot, C.M. Structural analysis of aliphatic versus aromatic substrate specificity in a copper amine oxidase from Hansenula polymorpha (2013), Biochemistry, 52, 2291-2301.
Organisms: Ogataea angusta
Protein: AMO (P12807)
Natural substrates and products: the catalytic mechanism can be divided into two half-reactions: a reductive half-reaction in which a primary amine substrate is oxidized to its corresponding aldehyde with the concomitant reduction of the organic cofactor 2,4,5-trihydroxyphenylalanine quinone and an oxidative half-reaction in which reduced 2,4,5-trihydroxyphenylalanine quinone is re-oxidized with the reduction of molecular oxygen to hydrogen peroxide
Substrates and products: benzylamine + H2O + O2 -> benzaldehyde + NH3 + H2O2; ethylamine + H2O + O2 -> acetaldehyde + NH3 + H2O2
Cofactors: 2,4,5-trihydroxyphenylalanine quinone
kcat: 0.066 s-1 for benzylamine (in 100 mM potassium phosphate, pH 7.2, temperature not specified in the publication); 20 s-1 for ethylamine (in 100 mM potassium phosphate, pH 7.2, temperature not specified in the publication)
kcat/KM: 0.09 mM-1 s-1 for benzylamine (in 100 mM potassium phosphate, pH 7.2, temperature not specified in the publication); 52 mM-1 s-1 for ethylamine (in 100 mM potassium phosphate, pH 7.2, temperature not specified in the publication)
Crystal structure: in complex with ethylamine and benzylamine, hanging drop vapor diffusion method, using 8-9% (w/v) polyethylene glycol 8000 in 0.22-0.25 M potassium phosphate (pH 6.0)
Cloning: expressed in Saccharomyces cerevisiae
Names used: CAO; Copper amine oxidase; hPAO-1

Foot, J.S.; Deodhar, M.; Turner, C.I.; Yin, P.; van Dam, E.M.; Silva, D.G.; Olivieri, A.; Holt, A.; McDonald, I.A. The discovery and development of selective 3-fluoro-4-aryloxyallylamine inhibitors of the amine oxidase activity of semicarbazide-sensitive amine oxidase/vascular adhesion protein-1 (SSAO/VAP-1) (2012), Bioorg. Med. Chem. Lett., 22, 3935-3940.
Organisms: Homo sapiens
Inhibitors (-): (2E)-3-fluoro-4-phenoxybut-2-en-1-amine; (2E)-4-phenoxybut-2-en-1-amine; (2Z)-3-fluoro-4-phenoxybut-2-en-1-amine; (2Z)-4-phenoxybut-2-en-1-amine; (4-[[(2E)-4-amino-2-fluorobut-2-en-1-yl]oxy]phenyl)(pyrrolidin-1-yl)methanone; 4-[[(2E)-4-amino-2-fluorobut-2-en-1-yl]oxy]-N,N-dimethylbenzamide; 4-[[(2E)-4-amino-2-fluorobut-2-en-1-yl]oxy]-N-(1-phenylethyl)benzamide; 4-[[(2E)-4-amino-2-fluorobut-2-en-1-yl]oxy]-N-benzyl-N-methylbenzamide; 4-[[(2E)-4-amino-2-fluorobut-2-en-1-yl]oxy]-N-benzylbenzamide; 4-[[(2E)-4-amino-2-fluorobut-2-en-1-yl]oxy]-N-cyclohexylbenzamide; 4-[[(2E)-4-amino-2-fluorobut-2-en-1-yl]oxy]-N-cyclopentylbenzamide; 4-[[(2E)-4-amino-2-fluorobut-2-en-1-yl]oxy]benzamide; mofegiline
IC50: 0.00001 mM for 4-[[(2E)-4-amino-2-fluorobut-2-en-1-yl]oxy]-N-cyclohexylbenzamide (pH and temperature not specified in the publication); 0.00002 mM for mofegiline (pH and temperature not specified in the publication); 0.00002 mM for 4-[[(2E)-4-amino-2-fluorobut-2-en-1-yl]oxy]-N-cyclopentylbenzamide (pH and temperature not specified in the publication); 0.00004 mM for 4-[[(2E)-4-amino-2-fluorobut-2-en-1-yl]oxy]-N-(1-phenylethyl)benzamide (pH and temperature not specified in the publication); 0.00008 mM for 4-[[(2E)-4-amino-2-fluorobut-2-en-1-yl]oxy]-N-benzylbenzamide (pH and temperature not specified in the publication); 0.00014 mM for (4-[[(2E)-4-amino-2-fluorobut-2-en-1-yl]oxy]phenyl)(pyrrolidin-1-yl)methanone (pH and temperature not specified in the publication); 0.00026 mM for 4-[[(2E)-4-amino-2-fluorobut-2-en-1-yl]oxy]-N-benzyl-N-methylbenzamide (pH and temperature not specified in the publication); 0.00029 mM for (2E)-3-fluoro-4-phenoxybut-2-en-1-amine (pH and temperature not specified in the publication); 0.00037 mM for 4-[[(2E)-4-amino-2-fluorobut-2-en-1-yl]oxy]-N,N-dimethylbenzamide (pH and temperature not specified in the publication); 0.00107 mM for 4-[[(2E)-4-amino-2-fluorobut-2-en-1-yl]oxy]benzamide (pH and temperature not specified in the publication); 0.02 mM for (2Z)-3-fluoro-4-phenoxybut-2-en-1-amine (pH and temperature not specified in the publication); 0.082 mM for (2E)-4-phenoxybut-2-en-1-amine (pH and temperature not specified in the publication); 0.1 mM for (2Z)-4-phenoxybut-2-en-1-amine (IC 50 above 0.1 mM, pH and temperature not specified in the publication)
Names used: AOC3; plasma amine oxidase; primary amine oxidase; semicarbazide-sensitive amine oxidase; SSAO; VAP-1; vascular adhesion protein-1

Sun, J.; Morita, H.; Chen, G.; Noguchi, H.; Abe, I. Molecular cloning and characterization of copper amine oxidase from Huperzia serrata (2012), Bioorg. Med. Chem. Lett., 22, 5784-5790.
Organisms: Huperzia serrata
Protein: I6NC69 (Chinese club moss)
Substrates and products: 2-aminoethylpyridine + H2O + O2 -> pyridine-2-carbaldehyde + NH3 + H2O2; 3-aminomethylpyridine + H2O + O2 -> pyridine-3-carbaldehyde + NH3 + H2O2; 4-aminomethylpyridine + H2O + O2 -> pyridine-4-carbaldehyde + NH3 + H2O2; benzylamine + H2O + O2 -> benzaldehyde + NH3 + H2O2; cadaverine + H2O + O2 -> DELTA1-piperideine + NH3 + H2O2 (best substrate); histamine + H2O + O2 -> (imidazol-4-yl)acetaldehyde + NH3 + H2O2; putrescine + H2O + O2 -> ?; spermidine + H2O + O2 -> ?
Cofactors: 2,4,5-trihydroxyphenylalanine quinone
Metals and ions: Cu2+ (required for activity)
KM: 0.3 mM for cadaverine (in 50 mM Tris-HCl buffer, pH 8.0, at 25°C); 0.5 mM for benzylamine (in 50 mM Tris-HCl buffer, pH 8.0, at 25°C); 0.7 mM for histamine (in 50 mM Tris-HCl buffer, pH 8.0, at 25°C); 0.8 mM for spermidine (in 50 mM Tris-HCl buffer, pH 8.0, at 25°C); 1.2 mM for putrescine (in 50 mM Tris-HCl buffer, pH 8.0, at 25°C); 1.2 mM for 3-aminomethylpyridine (in 50 mM Tris-HCl buffer, pH 8.0, at 25°C); 1.7 mM for 2-aminoethylpyridine (in 50 mM Tris-HCl buffer, pH 8.0, at 25°C); 1.9 mM for 4-aminomethylpyridine (in 50 mM Tris-HCl buffer, pH 8.0, at 25°C)
kcat: 1 s-1 for cadaverine (in 50 mM Tris-HCl buffer, pH 8.0, at 25°C); 1.4 s-1 for benzylamine (in 50 mM Tris-HCl buffer, pH 8.0, at 25°C); 1.8 s-1 for histamine (in 50 mM Tris-HCl buffer, pH 8.0, at 25°C); 1.9 s-1 for putrescine (in 50 mM Tris-HCl buffer, pH 8.0, at 25°C); 1.9 s-1 for 3-aminomethylpyridine (in 50 mM Tris-HCl buffer, pH 8.0, at 25°C); 2.3 s-1 for spermidine (in 50 mM Tris-HCl buffer, pH 8.0, at 25°C); 2.9 s-1 for 2-aminoethylpyridine (in 50 mM Tris-HCl buffer, pH 8.0, at 25°C); 3.1 s-1 for 4-aminomethylpyridine (in 50 mM Tris-HCl buffer, pH 8.0, at 25°C)
kcat/KM: 1.6 mM-1 s-1 for putrescine (in 50 mM Tris-HCl buffer, pH 8.0, at 25°C); 1.6 mM-1 s-1 for 4-aminomethylpyridine (in 50 mM Tris-HCl buffer, pH 8.0, at 25°C); 1.6 mM-1 s-1 for 3-aminomethylpyridine (in 50 mM Tris-HCl buffer, pH 8.0, at 25°C); 1.7 mM-1 s-1 for 2-aminoethylpyridine (in 50 mM Tris-HCl buffer, pH 8.0, at 25°C); 2.6 mM-1 s-1 for histamine (in 50 mM Tris-HCl buffer, pH 8.0, at 25°C); 2.8 mM-1 s-1 for benzylamine (in 50 mM Tris-HCl buffer, pH 8.0, at 25°C); 2.9 mM-1 s-1 for spermidine (in 50 mM Tris-HCl buffer, pH 8.0, at 25°C); 3.3 mM-1 s-1 for cadaverine (in 50 mM Tris-HCl buffer, pH 8.0, at 25°C)
Variants: F190Y (the mutant loses the activity within the range of pH 6.8-8.5); F384G (the mutant loses the activity within the range of pH 6.8-8.5); I160F (the mutant loses the activity within the range of pH 6.8-8.5); S406T (the mutant loses the activity within the range of pH 6.8-8.5); Y320F (the mutant loses the activity within the range of pH 6.8-8.5); Y326F (the mutant loses the activity within the range of pH 6.8-8.5)
Subunits: homodimer (2 * 78000, SDS-PAGE); homodimer (2 * 77676, calculated from amino acid sequence)
Molecular weight: 77676 Da (2 * 77676, calculated from amino acid sequence); 78000 Da (2 * 78000, SDS-PAGE); 162000 Da (gel filtration)
pH optimum: 8 (pH optimum for the piperideine-forming activity oft he enzyme)
pH range: 6.8-8.5 (piperideine-forming activity)
Cloning: expressed in Escherichia coli BL21(DE3)pLysS cells
Purification: Ni-chelating affinity column chromatography
Names used: CAO; Copper amine oxidase

Planas-Portell, J.; Gallart, M.; Tiburcio, A.; Altabella, T. Copper-containing amine oxidases contribute to terminal polyamine oxidation in peroxisomes and apoplast of Arabidopsis thaliana (2013), BMC Plant Biol., 13, 109.
Organisms: Arabidopsis thaliana
Protein: CuAOalpha3 (F4IAX1), CuAOgamma1 (Q8H1H9), CuAOzeta (Q8L866) (CuAOalpha3 (F4IAX1): isoform CuAO2; CuAOgamma1 (Q8H1H9): isoform CuAO1; CuAOzeta (Q8L866): isoform CuAO3)
Substrates and products: putrescine + H2O + O2 -> ?; spermidine + H2O + O2 -> ?
Cofactors: 2,4,5-trihydroxyphenylalanine quinone
Inhibitors (-): 8-hydroxyquinoline (non-competitive inhibitor; non-competitive inhibitor; non-competitive inhibitor); aminoguanidine (irreversible competitive inhibitor; irreversible competitive inhibitor; irreversible competitive inhibitor)
Function: physiological function (polyamine catabolism in the Arabidopsis apoplast is mediated predominantly by copper-containing amine oxidases, while in peroxisomes the co-localization of copper-containing amine oxidase-dependent terminal catabolism with FAD-dependent amine oxidases-back-conversion machineries contributes to modulating putrescine-mediated inhibition of the back-conversion)
Expression: down-regulated (at 24 h, the transcript levels of the gene of isoform CuAO3 decrease in plants exposed to abscisic acid or salicylic acid); isoform CuAO1 expression is not significantly affected by wounding and 1-aminocyclopropane-1-carboxylic acid treatment; isoform CuAO2 transcript levels, which are abundant in stems but low in other organs, are not observed to increase during the developmental stages and is not affected by treatments with abscisic acid, salicylic acid, and flagellin; isoform CuAO3 expression is not significantly affected by wounding and 1-aminocyclopropane-1-carboxylic acid treatment; up-regulated (isoform CuAO2 expression is clearly induced (about 12fold) in wounded and methyl jasmonate-treated plants at 8 h); up-regulated (isoform CuAO3 transcript levels increase during plant development, reaching a peak in flowers of adult plants, followed by leaves and stems. Isoform CuAO3 transcript accumulation is induced by abscisic acid, salicylic acid, flagellin and methyl jasmonate, at 8 h post-treatment. At 24 h the transcript levels of this gene increases in methyl jasmonate-treated plants); up-regulated (the expression of isoform CuAO1 increases about 3fold in 28-day-old seedlings when compared with 4-day-old. The highest expression of isoform CuAO1 is observed after 24 h in salicylic acid-treated plants (about 7.5-fold higher than basal level). The isoform expression is also up-regulated in response to methyl jasmonate, flagellin and abcisic acid, although at lower degree (about 3.5fold))
Localisation: extracellular (isoform CuAO1); peroxisome (isoform CuAO2); peroxisome (isoform CuAO3)
Source tissue: flower; leaf; stem
Cloning: expressed in Nicotiana benthamiana
Names used: copper-containing amine oxidase; CuAO; CuAO1 (isoform); CuAO2 (isoform); CuAO3 (isoform); EC 1.4.3.6 (formerly)

Murakawa, T.; Hayashi, H.; Taki, M.; Yamamoto, Y.; Kawano, Y.; Tanizawa, K.; Okajima, T. Structural insights into the substrate specificity of bacterial copper amine oxidase obtained by using irreversible inhibitors (2012), J. Biochem., 151, 167-178.
Organisms: Arthrobacter globiformis
Substrates and products: 2-phenylethylamine + H2O + O2 -> phenylacetaldehyde + NH3 + H2O2 (preferred substrate); benzylamine + H2O + O2 -> benzaldehyde + NH3 + H2O2 (very poor substrate); tyramine + H2O + O2 -> (4-hydroxyphenyl)acetaldehyde + NH3 + H2O2 (preferred substrate)
Cofactors: 2,4,5-trihydroxyphenylalanine quinone
Inhibitors (-): 4-hydroxybenzylhydrazine; benzylhydrazine; phenylhydrazine
KM: 0.0025 mM for 2-Phenylethylamine (in 50mM HEPES buffer, pH 6.8, at 15°C); 0.0104 mM for tyramine (in 50mM HEPES buffer, pH 6.8, at 15°C); 0.1 mM for benzylamine (in 50mM HEPES buffer, pH 6.8, at 15°C)
kcat: 0.24 s-1 for benzylamine (in 50mM HEPES buffer, pH 6.8, at 15°C); 35 s-1 for tyramine (in 50mM HEPES buffer, pH 6.8, at 15°C); 44 s-1 for 2-Phenylethylamine (in 50mM HEPES buffer, pH 6.8, at 15°C)
Crystal structure: complexed with benzylhydrazine, 4-hydroxybenzylhydrazine and phenylhydrazine, micro dialysis method, using 1.05 M potassium sodium tartrate in 25mM HEPES buffer, pH 6.8, at 16°C
Cloning: expressed in Escherichia coli CD03 cells
Names used: CAO; Copper amine oxidase

Johnson, B.J.; Yukl, E.T.; Klema, V.J.; Klinman, J.P.; Wilmot, C.M. Structural snapshots from the oxidative half-reaction of a copper amine oxidase: implications for O2 activation (2013), J. Biol. Chem., 288, 28409-28417.
Organisms: Ogataea angusta
Protein: AMO (P12807)
Substrates and products: benzylamine + H2O + O2 -> benzaldehyde + NH3 + H2O2
Cofactors: 2,4,5-trihydroxyphenylalanine quinone
Metals and ions: Cu2+ (contains a mononuclear copper ion)
Crystal structure: hanging drop vapor diffusion method, using 8.0-9.5% (w/v) PEG 8000, 0.28-0.3 M phosphate at pH 6.0
Cloning: expressed in Saccharomyces cerevisiae
Names used: amine oxidase 1; CAO; Copper amine oxidase; hPAO-1

Mills, S.A.; Brown, D.E.; Dang, K.; Sommer, D.; Bitsimis, A.; Nguyen, J.; Dooley, D.M. Cobalt substitution supports an inner-sphere electron transfer mechanism for oxygen reduction in pea seedling amine oxidase (2012), J. Biol. Inorg. Chem., 17, 507-515.
Organisms: Pisum sativum
Substrates and products: 4-N,N-dimethylaminomethyl benzylamine + H2O + O2 -> ?; putrescine + H2O + O2 -> ?
Cofactors: 2,4,5-trihydroxyphenylalanine quinone
Metals and ions: Co2+ (cobalt-substituted enzyme displays nominal catalytic activity); Cu2+ (the wild type enzyme contains 1.4 mol copper per monomer)
KM: 0.021 mM for O2 (copper-reconstituted wild type enzyme, with putrescine as cosubstrate, in 100 mM potassium phosphate buffer, pH 7.2, 37°C); 0.026 mM for O2 (wild type enzyme, with putrescine as cosubstrate, in 100 mM potassium phosphate buffer, pH 7.2, 37°C); 0.29 mM for putrescine (copper-reconstituted wild type enzyme, in 100 mM potassium phosphate buffer, pH 7.2, 37°C); 0.57 mM for putrescine (wild type enzyme, in 100 mM potassium phosphate buffer, pH 7.2, 37°C); 1 mM for O2 (cobalt-substituted wild type enzyme, with putrescine as cosubstrate, in 100 mM potassium phosphate buffer, pH 7.2, 37°C)
kcat: 7.1 s-1 for O2 (cobalt-substituted wild type enzyme, with putrescine as cosubstrate, in 100 mM potassium phosphate buffer, pH 7.2, 37°C); 82 s-1 for putrescine (copper-reconstituted wild type enzyme, in 100 mM potassium phosphate buffer, pH 7.2, 37°C); 99 s-1 for O2 (copper-reconstituted wild type enzyme, with putrescine as cosubstrate, in 100 mM potassium phosphate buffer, pH 7.2, 37°C); 152 s-1 for O2 (wild type enzyme, with putrescine as cosubstrate, in 100 mM potassium phosphate buffer, pH 7.2, 37°C); 160 s-1 for putrescine (wild type enzyme, in 100 mM potassium phosphate buffer, pH 7.2, 37°C)
kcat/KM: 7.1 mM-1 s-1 for O2 (cobalt-substituted wild type enzyme, with putrescine as cosubstrate, in 100 mM potassium phosphate buffer, pH 7.2, 37°C); 270 mM-1 s-1 for putrescine (wild type enzyme, in 100 mM potassium phosphate buffer, pH 7.2, 37°C); 280 mM-1 s-1 for putrescine (copper-reconstituted wild type enzyme, in 100 mM potassium phosphate buffer, pH 7.2, 37°C); 3320 mM-1 s-1 for O2 (wild type enzyme, with putrescine as cosubstrate, in 100 mM potassium phosphate buffer, pH 7.2, 37°C); 4640 mM-1 s-1 for O2 (copper-reconstituted wild type enzyme, with putrescine as cosubstrate, in 100 mM potassium phosphate buffer, pH 7.2, 37°C)
Specific activity: 0.016 µmol/min/mg (copper-depleted wild type enzyme, with 4-N,N-dimethylaminomethyl benzylamine as substrate, in 100 mM potassium phosphate buffer, pH 7.2, 37°C); 0.38 µmol/min/mg (cobalt-substituted wild type enzyme, with 4-N,N-dimethylaminomethyl benzylamine as substrate, in 100 mM potassium phosphate buffer, pH 7.2, 37°C); 7 µmol/min/mg (copper-reconstituted wild type enzyme, with 4-N,N-dimethylaminomethyl benzylamine as substrate, in 100 mM potassium phosphate buffer, pH 7.2, 37°C); 13.6 µmol/min/mg (wild type enzyme, with 4-N,N-dimethylaminomethyl benzylamine as substrate, in 100 mM potassium phosphate buffer, pH 7.2, 37°C)
Source tissue: seedling
Names used: CAO; Copper amine oxidase

Foster, A.; Barnes, N.; Speight, R.; Keane, M. Identification, functional expression and kinetic analysis of two primary amine oxidases from Rhodococcus opacus (2012), J. Mol. Catal. B, 74, 73-82.
Organisms: Rhodococcus opacus, Rhodococcus opacus DSM 43250
Substrates and products: 1-methyl-3-phenylpropylamine + H2O + O2 -> 4-phenylbutan-2-one + NH3 + H2O2 [Rhodococcus opacus]; 4-fluorobenzylamine + H2O + O2 -> 4-fluorobenzaldehyde + NH3 + H2O2 [Rhodococcus opacus]; amphetamine + H2O + O2 -> 1-phenylpropan-2-one + NH3 + H2O2 [Rhodococcus opacus]; amylamine + H2O + O2 -> pentanal + NH3 + H2O2 [Rhodococcus opacus]; benzylamine + H2O + O2 -> benzaldehyde + NH3 + H2O2 (main substrate for isoform AO1) [Rhodococcus opacus, Rhodococcus opacus DSM 43250]; butylamine + H2O + O2 -> butanal + NH3 + H2O2 [Rhodococcus opacus]; dopamine + H2O + O2 -> (3,4-dihydroxyphenyl)acetaldehyde + NH3 + H2O2 [Rhodococcus opacus, Rhodococcus opacus DSM 43250]; ethanolamine + H2O + O2 -> glycolaldehyde + NH3 + H2O2 [Rhodococcus opacus, Rhodococcus opacus DSM 43250]; ethylamine + H2O + O2 -> acetaldehyde + NH3 + H2O2 (isoforms AO1 and AO2 show 100% activity with ethylamine) [Rhodococcus opacus]; histamine + H2O + O2 -> 1H-imidazol-4-ylacetaldehyde + NH3 + H2O2 [Rhodococcus opacus]; methylamine + H2O + O2 -> formaldehyde + NH3 + H2O2 [Rhodococcus opacus]; methylbenzylamine + H2O + O2 -> methylbenzaldehyde + NH3 + H2O2 [Rhodococcus opacus]; isoform AO1 isolated from butylamine-induced cells with a distinct specificity towards benzylamine (relative to phenylethylamine), acts on a broad range of aliphatic monoamines (C1-C5). Isoform AO2 isolated from phenylethylamine-treated cells displays activity towards phenylethylamine as well as tyramine and heterocyclic amines but negligible conversion of benzylamine and short chain aliphatic amines. Neither AO1 nor AO2 exhibit any measurable activity when using diamines (putrescine or cadaverine) as substrate [Rhodococcus opacus, Rhodococcus opacus DSM 43250]; octopamine + H2O + O2 -> hydroxy(hydroxyphenyl)acetaldehyde + NH3 + H2O2 [Rhodococcus opacus]; phenylethylamine + H2O + O2 -> phenylacetaldehyde + NH3 + H2O2 (main substrate for isoform AO2) [Rhodococcus opacus]; propylamine + H2O + O2 -> propanal + NH3 + H2O2 [Rhodococcus opacus]; sec-butylamine + H2O + O2 -> butan-2-one + NH3 + H2O2 [Rhodococcus opacus]; tyramine + H2O + O2 -> (4-hydroxyphenyl)acetaldehyde + NH3 + H2O2 [Rhodococcus opacus, Rhodococcus opacus DSM 43250]; vanillylamine + H2O + O2 -> vanillic aldehyde + NH3 + H2O2 [Rhodococcus opacus]
Cofactors: 2,4,5-trihydroxyphenylalanine quinone [Rhodococcus opacus]
Metals and ions: Cu2+ (contains copper) [Rhodococcus opacus]
Inhibitors (-): 4-fluorobenzylamine [Rhodococcus opacus]; aminoguanidine (isoform AO1 shows 18% residual activity at 0.1 mM, isoform AO2 shows 17% residual activity at 0.1 mM) [Rhodococcus opacus]; amylamine [Rhodococcus opacus]; benzylamine [Rhodococcus opacus]; Butylamine [Rhodococcus opacus]; Cuprizone (isoform AO1 shows 2% residual activity at 0.1 mM, isoform AO2 shows 1% residual activity at 0.1 mM) [Rhodococcus opacus]; dopamine [Rhodococcus opacus]; isoniazid (isoform AO1 shows 14% residual activity at 0.1 mM, isoform AO2 shows 16% residual activity at 0.1 mM) [Rhodococcus opacus]; not inhibited by pargyline, clorgyline, and neocupine [Rhodococcus opacus]; octopamine [Rhodococcus opacus]; Phenylethylamine [Rhodococcus opacus]; Propylamine [Rhodococcus opacus]; Semicarbazide (isoform AO1 shows 1% residual activity at 0.1 mM, isoform AO2 shows 2% residual activity at 0.1 mM) [Rhodococcus opacus]; tyramine [Rhodococcus opacus]; vanillylamine [Rhodococcus opacus]
Ki: 0.4 mM for tyramine (isoform AO2, in 200 mM potassium phosphate buffer pH 7.6, at 30°C) [Rhodococcus opacus]; 0.6 mM for Phenylethylamine (isoform AO2, in 200 mM potassium phosphate buffer pH 7.6, at 30°C) [Rhodococcus opacus]; 0.6 mM for octopamine (isoform AO2, in 200 mM potassium phosphate buffer pH 7.6, at 30°C) [Rhodococcus opacus]; 0.8 mM for 4-fluorobenzylamine (isoform AO1, in 200 mM potassium phosphate buffer pH 7.6, at 30°C) [Rhodococcus opacus]; 1.4 mM for dopamine (isoform AO2, in 200 mM potassium phosphate buffer pH 7.6, at 30°C) [Rhodococcus opacus]; 2.9 mM for vanillylamine (isoform AO1, in 200 mM potassium phosphate buffer pH 7.6, at 30°C) [Rhodococcus opacus]; 3.1 mM for amylamine (isoform AO1, in 200 mM potassium phosphate buffer pH 7.6, at 30°C) [Rhodococcus opacus]; 4.1 mM for benzylamine (isoform AO1, in 200 mM potassium phosphate buffer pH 7.6, at 30°C) [Rhodococcus opacus]; 9.9 mM for Butylamine (isoform AO1, in 200 mM potassium phosphate buffer pH 7.6, at 30°C) [Rhodococcus opacus]
KM: 0.02 mM for vanillylamine (isoform AO1, in 200 mM potassium phosphate buffer pH 7.6, at 30°C) [Rhodococcus opacus]; 0.02 mM for Phenylethylamine (isoform AO2, in 200 mM potassium phosphate buffer pH 7.6, at 30°C) [Rhodococcus opacus]; 0.03 mM for octopamine (isoform AO2, in 200 mM potassium phosphate buffer pH 7.6, at 30°C) [Rhodococcus opacus]; 0.04 mM for benzylamine (isoform AO1, in 200 mM potassium phosphate buffer pH 7.6, at 30°C) [Rhodococcus opacus]; 0.05 mM for tyramine (isoform AO2, in 200 mM potassium phosphate buffer pH 7.6, at 30°C) [Rhodococcus opacus]; 0.1 mM for dopamine (isoform AO2, in 200 mM potassium phosphate buffer pH 7.6, at 30°C) [Rhodococcus opacus]; 0.11 mM for amylamine (isoform AO1, in 200 mM potassium phosphate buffer pH 7.6, at 30°C) [Rhodococcus opacus]; 0.13 mM for 4-fluorobenzylamine (isoform AO1, in 200 mM potassium phosphate buffer pH 7.6, at 30°C) [Rhodococcus opacus]; 0.16 mM for amylamine (isoform AO2, in 200 mM potassium phosphate buffer pH 7.6, at 30°C) [Rhodococcus opacus]; 0.18 mM for methylamine (isoform AO1, in 200 mM potassium phosphate buffer pH 7.6, at 30°C) [Rhodococcus opacus]; 0.28 mM for histamine (isoform AO2, in 200 mM potassium phosphate buffer pH 7.6, at 30°C) [Rhodococcus opacus]; 0.32 mM for Butylamine (isoform AO1, in 200 mM potassium phosphate buffer pH 7.6, at 30°C) [Rhodococcus opacus]; 0.32 mM for Butylamine (isoform AO2, in 200 mM potassium phosphate buffer pH 7.6, at 30°C) [Rhodococcus opacus]; 0.49 mM for Propylamine (isoform AO1, in 200 mM potassium phosphate buffer pH 7.6, at 30°C) [Rhodococcus opacus]; 0.86 mM for ethylamine (isoform AO1, in 200 mM potassium phosphate buffer pH 7.6, at 30°C) [Rhodococcus opacus]; 2.05 mM for ethanolamine (isoform AO1, in 200 mM potassium phosphate buffer pH 7.6, at 30°C) [Rhodococcus opacus]
kcat: 0.4 s-1 for methylamine (isoform AO1, in 200 mM potassium phosphate buffer pH 7.6, at 30°C) [Rhodococcus opacus]; 1 s-1 for vanillylamine (isoform AO1, in 200 mM potassium phosphate buffer pH 7.6, at 30°C) [Rhodococcus opacus]; 1.9 s-1 for dopamine (isoform AO2, in 200 mM potassium phosphate buffer pH 7.6, at 30°C) [Rhodococcus opacus]; 3.3 s-1 for ethanolamine (isoform AO1, in 200 mM potassium phosphate buffer pH 7.6, at 30°C) [Rhodococcus opacus]; 3.5 s-1 for octopamine (isoform AO2, in 200 mM potassium phosphate buffer pH 7.6, at 30°C) [Rhodococcus opacus]; 4.3 s-1 for Butylamine (isoform AO2, in 200 mM potassium phosphate buffer pH 7.6, at 30°C) [Rhodococcus opacus]; 5.9 s-1 for amylamine (isoform AO1, in 200 mM potassium phosphate buffer pH 7.6, at 30°C) [Rhodococcus opacus]; 7.2 s-1 for ethylamine (isoform AO1, in 200 mM potassium phosphate buffer pH 7.6, at 30°C) [Rhodococcus opacus]; 12.1 s-1 for benzylamine (isoform AO1, in 200 mM potassium phosphate buffer pH 7.6, at 30°C) [Rhodococcus opacus]; 12.7 s-1 for amylamine (isoform AO2, in 200 mM potassium phosphate buffer pH 7.6, at 30°C) [Rhodococcus opacus]; 13.2 s-1 for histamine (isoform AO2, in 200 mM potassium phosphate buffer pH 7.6, at 30°C) [Rhodococcus opacus]; 15.3 s-1 for Butylamine (isoform AO1, in 200 mM potassium phosphate buffer pH 7.6, at 30°C) [Rhodococcus opacus]; 16.1 s-1 for tyramine (isoform AO2, in 200 mM potassium phosphate buffer pH 7.6, at 30°C) [Rhodococcus opacus]; 17.3 s-1 for 4-fluorobenzylamine (isoform AO1, in 200 mM potassium phosphate buffer pH 7.6, at 30°C) [Rhodococcus opacus]; 18.9 s-1 for Propylamine (isoform AO1, in 200 mM potassium phosphate buffer pH 7.6, at 30°C) [Rhodococcus opacus]; 20.9 s-1 for Phenylethylamine (isoform AO2, in 200 mM potassium phosphate buffer pH 7.6, at 30°C) [Rhodococcus opacus]
kcat/KM: 2 mM-1 s-1 for methylamine (isoform AO1, in 200 mM potassium phosphate buffer pH 7.6, at 30°C) [Rhodococcus opacus]; 2 mM-1 s-1 for ethanolamine (isoform AO1, in 200 mM potassium phosphate buffer pH 7.6, at 30°C) [Rhodococcus opacus]; 8 mM-1 s-1 for ethylamine (isoform AO1, in 200 mM potassium phosphate buffer pH 7.6, at 30°C) [Rhodococcus opacus]; 13 mM-1 s-1 for Butylamine (isoform AO2, in 200 mM potassium phosphate buffer pH 7.6, at 30°C) [Rhodococcus opacus]; 19 mM-1 s-1 for dopamine (isoform AO2, in 200 mM potassium phosphate buffer pH 7.6, at 30°C) [Rhodococcus opacus]; 39 mM-1 s-1 for Propylamine (isoform AO1, in 200 mM potassium phosphate buffer pH 7.6, at 30°C) [Rhodococcus opacus]; 47 mM-1 s-1 for histamine (isoform AO2, in 200 mM potassium phosphate buffer pH 7.6, at 30°C) [Rhodococcus opacus]; 48 mM-1 s-1 for Butylamine (isoform AO1, in 200 mM potassium phosphate buffer pH 7.6, at 30°C) [Rhodococcus opacus]; 50 mM-1 s-1 for vanillylamine (isoform AO1, in 200 mM potassium phosphate buffer pH 7.6, at 30°C) [Rhodococcus opacus]; 54 mM-1 s-1 for amylamine (isoform AO1, in 200 mM potassium phosphate buffer pH 7.6, at 30°C) [Rhodococcus opacus]; 79 mM-1 s-1 for amylamine (isoform AO2, in 200 mM potassium phosphate buffer pH 7.6, at 30°C) [Rhodococcus opacus]; 116 mM-1 s-1 for octopamine (isoform AO2, in 200 mM potassium phosphate buffer pH 7.6, at 30°C) [Rhodococcus opacus]; 133 mM-1 s-1 for 4-fluorobenzylamine (isoform AO1, in 200 mM potassium phosphate buffer pH 7.6, at 30°C) [Rhodococcus opacus]; 303 mM-1 s-1 for benzylamine (isoform AO1, in 200 mM potassium phosphate buffer pH 7.6, at 30°C) [Rhodococcus opacus]; 322 mM-1 s-1 for tyramine (isoform AO2, in 200 mM potassium phosphate buffer pH 7.6, at 30°C) [Rhodococcus opacus]; 1045 mM-1 s-1 for Phenylethylamine (isoform AO2, in 200 mM potassium phosphate buffer pH 7.6, at 30°C) [Rhodococcus opacus]
Specific activity: 0.039 µmol/min/mg (isoform AO1, crude extract, in 200 mM potassium phosphate buffer pH 7.6, at 30°C) [Rhodococcus opacus]; 0.144 µmol/min/mg (isoform AO2, crude extract, in 200 mM potassium phosphate buffer pH 7.6, at 30°C) [Rhodococcus opacus]; 6.302 µmol/min/mg (isoform AO1, after 161.5fold purification, in 200 mM potassium phosphate buffer pH 7.6, at 30°C) [Rhodococcus opacus]; 13.14 µmol/min/mg (isoform AO2, after 91.3fold purification, in 200 mM potassium phosphate buffer pH 7.6, at 30°C) [Rhodococcus opacus]
Expression: up-regulated (enzyme expression is induced by limiting the nitrogen source to butylamine (isoform AO1) and phenylethylamine (isoform AO2)) [Rhodococcus opacus]
Subunits: homodimer (2 * 70000, isoform AO1 or AO2, SDS-PAGE) [Rhodococcus opacus]; homodimer (2 * 71695, isoform AO1, calculated from amino acid sequence) [Rhodococcus opacus]; homodimer (2 * 72051, isoform AO2, calculated from amino acid sequence) [Rhodococcus opacus]
Molecular weight: 70000 Da (2 * 70000, isoform AO1 or AO2, SDS-PAGE) [Rhodococcus opacus]; 71695 Da (2 * 71695, isoform AO1, calculated from amino acid sequence) [Rhodococcus opacus]; 72051 Da (2 * 72051, isoform AO2, calculated from amino acid sequence) [Rhodococcus opacus]; 140000 Da (gel filtration) [Rhodococcus opacus]
pI: 4.6 (isoform AO1, calculated from amino acid sequence) [Rhodococcus opacus]; 4.9 (isoform AO2, calculated from amino acid sequence) [Rhodococcus opacus]
Purification: ammonium sulfate precipitation, Hi-Prep 16 10 Q column chromatography, Mono Q column chromatography, and Superose 12 gel filtration [Rhodococcus opacus]
Names used: AO1 (isoform) [Rhodococcus opacus]; AO2 (isoform) [Rhodococcus opacus]; copper-containing amine oxidase [Rhodococcus opacus]; CuAO [Rhodococcus opacus]